A drug group

Class:
Antineoplastic
DG01585  Estrogen receptor antagonist
DG01620  Tamoxifene-type antineoplastic
Hormonal agent
DG01619  Estrogen receptor antagonist/modulator

The drug group described above: Droloxifene
KEGG drug group DG01265

Members:
D03911  Droloxifene (USAN/INN)
D03912  Droloxifene citrate (USAN)
